Category: Sprouty related EVH1 domain containing
Organism: Homo sapiens
Source: HGNC, mainclass

Members (3):
- SPRED1, SPRED2, SPRED3